Atp1a1 (MGI:MGI:88105)
GO-CAM causal activity model. Organism: Mus musculus.

Annotated activities:
- Atp1a1 has P-type sodium:potassium-exchanging transporter activity [direct assay: PMID 23229519]
- Atp1a1 has P-type sodium:potassium-exchanging transporter activity; occurs in metanephros [mutant phenotype: PMID 15485817]
- Atp1a1 has P-type sodium:potassium-exchanging transporter activity; occurs in heart [mutant phenotype: PMID 10360172]
- Atp1a1 acts causally upstream of or within positive regulation of striated muscle contraction [mutant phenotype: PMID 11507009]
- Atp1a1 acts causally upstream of or within negative regulation of glucocorticoid biosynthetic process [mutant phenotype: PMID 17234593]
- Atp1a1 acts causally upstream of or within positive regulation of heart contraction [mutant phenotype: PMID 10360172]
- Atp1a1 acts causally upstream of or within response to xenobiotic stimulus [mutant phenotype: PMID 17234593]
- Atp1a1 acts causally upstream of or within regulation of blood pressure [genetic interaction: PMID 16243970]
- Atp1a1 acts causally upstream of or within negative regulation of heart contraction [mutant phenotype: PMID 15485817]
- Atp1a1 acts causally upstream of or within regulation of the force of heart contraction [mutant phenotype: PMID 10360172]
- Atp1a1 has phosphatase activity; occurs in heart [mutant phenotype: PMID 10360172]
- Atp1a1 has protein binding; input Slc8a1; occurs in heart [physical interaction: PMID 15485817]
Other statements:
- Atp1a1 (located in apical plasma membrane) [direct assay: PMID 21705333]
- Atp1a1 (located in basolateral plasma membrane (part of early embryo)) [direct assay: PMID 22333836]
- Atp1a1 (located in basolateral plasma membrane (part of renal tubule)) [direct assay: PMID 8144700]
- Atp1a1 (located in membrane (part of metanephros)) [direct assay: PMID 15755730]
- Atp1a1 (located in plasma membrane (part of 4-8 cell stage embryo; part of blastoderm cell)) [direct assay: PMID 10837135]
- Atp1a1 (located in plasma membrane (part of blastoderm cell; part of compacted morula)) [direct assay: PMID 10837135]
- Atp1a1 (located in plasma membrane (part of blastoderm cell; part of embryo)) [direct assay: PMID 10837135]
- Atp1a1 (located in plasma membrane) [direct assay: PMID 10468580]
- Atp1a1 (located in postsynaptic density) [direct assay: PMID 17114649]
- Atp1a1 (located in sarcolemma (part of heart)) [direct assay: PMID 15485817]
- Atp1a1 (part of protein-containing complex) [sequence orthology: PMID 22797923]